PaaR regulon
Corynebacterium efficiens YS-314, RegPrecise 3

Biological process: Phenylacetic acid degradation
Effector: Phenylacetyl-CoA
Regulator family: TetR
Regulator locus tag: CE0665
Regulog: PaaR - Actinobacteria
Regulator type: Transcription factor
Regulation mode: repressor
Size: 17 genes in 7 operons
Method: comparative genomics reconstruction; positions are relative to the first gene's start codon

Regulated operons:
- hisE-hisG. Site: AACAACCGCACGATCGGTATGT at -23 (score 5.1). Genes: hisE (CE1635): phosphoribosyl-ATP diphosphatase; hisG (CE1634): ATP phosphoribosyltransferase (EC 2.4.2.17).
- paaR. Site: ACTAACCGACCGCCCGGTCAGT at -599 (score 5.6). Genes: paaR (CE0665): Transcriptional regulator of phenylacetic acid degradation, TetR family.
- paaI. Site: TACTACCGTCCATTCGGTAAGT at -58 (score 5.1). Genes: paaI (CE0666): Phenylacetic acid degradation protein PaaI, thioesterase.
- paaK-paaT. Site: ACTTACCGACTGGTCAGTTGGT at -176 (score 5.4). Genes: paaK (CE0663): Phenylacetate-coenzyme A ligase (EC 6.2.1.30); paaT (CE0662): Predicted phylacetic acid transporter PaaT.
- paaZ. Site: ACTGACCGGCCGTTCGGTAACT at -121 (score 5.8). Genes: paaZ (CE0677): Aldehyde dehydrogenase (EC 1.2.1.3), PaaZ.
- paaA-paaB-paaC-paaD-paaE-paaG-paaJ-paaF-paaH. Site: ACTGACCGGGCGGTCGGTTAGT at -128 (score 6.1). Genes: paaA (CE0667): Phenylacetate-CoA oxygenase, PaaA subunit; paaB (CE0668): Phenylacetate-CoA oxygenase, PaaB subunit; paaC (CE0669): Phenylacetate-CoA oxygenase, PaaC subunit; paaD (CE0670): Phenylacetate-CoA oxygenase, PaaD subunit; paaE (CE0671): Probable phenylacetic acid degradation NADH oxidoreductase paaE (EC 1.-.-.-); paaG (CE0672): Enoyl-CoA hydratase (EC 4.2.1.17); paaJ (CE0673): Beta-ketoadipyl CoA thiolase (EC 2.3.1.-); paaF (CE0674): Enoyl-CoA hydratase (EC 4.2.1.17); paaH (CE0675): 3-hydroxybutyryl-CoA dehydrogenase (EC 1.1.1.157).
- paaY. Site: AGTTACCGAACGGCCGGTCAGT at -47 (score 6). Genes: paaY (CE0676): thioesterase superfamily protein.
